Pathway figure: Key player in the pathogenesis of environmental influence of systemic lupus erythematosus: Aryl hydrocarbon receptor
Paper: The key player in the pathogenesis of environmental influence of systemic lupus erythematosus: Aryl hydrocarbon receptor. Jingwen Wu, et al. Front Immunol. 2022;13:965941. PMC9468923, F1
Text mining of the figure suggests these Homo sapiens genes: AHR, ARNT, AHRR, CYP1B1

Caption: AhR signaling pathway. AhR is a ligand-activated transcription factor and inactive AhR forms a complex with Hsp90, XAP2, c-Src, and p23 in the cytoplasm. As AhR binds to the ligand, conformational changes occur, and they form complexes with the ARNT to enter the nucleus. the genomic regulatory region of AhR target genes contains the XRE, and in the nucleus, besides recognizing the XRE, the AhR-ARNT complex also interacts with other transcriptional regulators to control the expression of multiple target genes. AhR, aryl hydrocarbon receptor; ARNT, aryl hydrocarbon receptor nuclear transport protein; XRE, exogenous response element; CYP, cytochrome P450.
